# Pargyline
KEGG drug group DG00264

[Class]
Neuropsychiatric agent
DG01568  MAO inhibitor
DG01519  Non-selective monoamine oxidase inhibitor

[Members]
D08453  Pargyline (INN)
D02564  Pargyline hydrochloride (USAN)

[Comment]
ATC code: C02KC01
